Nrx-1
Organism: Drosophila melanogaster
Protein name: Neurexin 1

Ligands in cell-cell communication lists:
- Nlg1: listed by FlyPhoneDB2; other; high rank; annotation
- Nlg2: listed by FlyPhoneDB2; other; high rank; annotation